Category: immunoglobulin heavy
Organism: Homo sapiens
Source: HGNC, locational category of intercellular communication
Parent category: extracellular

Members (70):
IGHA1, IGHA2, IGHD, IGHD1-1, IGHE, IGHG1, IGHG2, IGHG3, IGHG4, IGHJ1, IGHM, IGHV1-18, IGHV1-2, IGHV1-24, IGHV1-3, IGHV1-38-4, IGHV1-45, IGHV1-46, IGHV1-58, IGHV1-69, IGHV1-69-2, IGHV1-69D, IGHV1-8, IGHV2-26, IGHV2-5, IGHV2-70, IGHV2-70D, IGHV3-11, IGHV3-13, IGHV3-15, IGHV3-16, IGHV3-20, IGHV3-21, IGHV3-23, IGHV3-30, IGHV3-30-3, IGHV3-30-5, IGHV3-33, IGHV3-35, IGHV3-38, IGHV3-38-3, IGHV3-43, IGHV3-43D, IGHV3-48, IGHV3-49, IGHV3-53, IGHV3-64, IGHV3-64D, IGHV3-66, IGHV3-7
IGHV3-72, IGHV3-73, IGHV3-74, IGHV3-9, IGHV4-28, IGHV4-30-2, IGHV4-30-4, IGHV4-31, IGHV4-34, IGHV4-38-2, IGHV4-39, IGHV4-4, IGHV4-59, IGHV4-61, IGHV5-10-1, IGHV5-51, IGHV6-1, IGHV7-4-1, IGHV7-81, IGHV8-51-1